Increasing ATP turnover boosts productivity of 2,3-butanediol synthesis in Escherichia coli
Increasing ATP turnover boosts productivity of 2,3-butanediol synthesis in Escherichia coli. Simon Boecker, et al. Microb Cell Fact. 2021;20:63. PMC7941745, F1

Concept of enforced ATP wasting as metabolic engineering strategy (a) and its application to boost 2,3-BDO synthesis in the E.coli producer strain 445_Ediss ∆4 (b). The green gene names in b indicate the heterologous genes that were introduced in [] to enable 2,3-BDO synthesis. The green reactions indicate a balanced pathway for 2,3-BDO synthesis, which produces ATP and requires oxygen to balance NADH. Red crosses and the corresponding (red) gene names in b indicate the deleted pathways to alternative fermentation products in the 445_Ediss ∆4 strain as constructed []. With these deletions, ATP synthesis gets coupled with 2,3-BDO synthesis under microaerobic conditions as demanded by step 1 in (a). In this study, the F1-portion of the ATPase is added as wasting mechanism in this strain representing step 2 in (a)
